Drug: Petesicatib (USAN)
KEGG drug D11376

## Properties
  Formula: C25H23F6N5O4S
  Exact mass: 603.1375
  Mol weight: 603.54

## Efficacy
  Cathepsin S inhibitor

## Targets
  CTSS

## Pathways of the targets
  Antigen processing and presentation (hsa04612)

## Classification
  Target-based classification of drugs > Peptidases and inhibitors > Cysteine peptidases > Papain family > CTSS

## Comment
  Treatment of autoimmune diseases

## Cross-references
  CAS: 1252637-35-6
  PubChem: 384585354
